S-adenosylmethionine and methylthioadenosine inhibit cancer metastasis by targeting microRNA 34a/b-methionine adenosyltransferase 2A/2B axis
S-adenosylmethionine and methylthioadenosine inhibit cancer metastasis by targeting microRNA 34a/b-methionine adenosyltransferase 2A/2B axis. Maria Lauda Tomasi, et al. Oncotarget. 2017 Oct 3;8(45):78851-78869. PMC5668003, Figure 12

In normal non-hepatic tissues, miR-34a and miR-34b negatively regulate MAT2A expression mainly by suppressing its protein translation. In cancer cells miRNA-34a and miR-34b are often down-regulated, releasing the inhibition on MAT2A expression. This indirectly raises MAT2B expression as the two proteins interact and stabilize each other. Higher MAT2A and MAT2B expression leads to cancer cell growth, migration and invasion. Treatment with SAMe or MTA in cancer cells increases the expression of miR-34a and miR-34b. Potential mechanisms involved include via lowering DNA methylation of miR-34a/b promoters, and inhibition of IL-6/STAT3 signaling pathway. SAMe and MTA could also suppress MAT2A and MAT2B by other mechanisms not shown. Collectively this results in lower MAT2A and MAT2B expression, increased apoptosis, decreased cell growth, migration and metastasis.

Possible Homo sapiens genes, matched automatically to the figure's text: STAT3, MAT2A, IL6
